Lrig3 (MGI:MGI:2443955)
GO-CAM causal activity model. Organism: Mus musculus.

Annotated activities:
- Lrig3 acts causally upstream of or within otolith morphogenesis (results in morphogenesis of saccule) [genetic interaction: PMID 24086156]
- Lrig3 acts causally upstream of or within otolith morphogenesis (results in morphogenesis of utricle) [genetic interaction: PMID 24086156]